Ortholog: Fis family transcriptional regulator, factor for inversion stimulation protein
KEGG ortholog K03557
Symbol: fis

## Pathways
Biofilm formation - Vibrio cholerae (map05111)

## Functional classification
KEGG Orthology (KO) > Brite Hierarchies > Protein families: genetic information processing > Transcription factors
KEGG Orthology (KO) > Brite Hierarchies > Protein families: genetic information processing > Chromosome and associated proteins
KEGG Orthology (KO) > Brite Hierarchies > Protein families: genetic information processing > DNA repair and recombination proteins
Transcription factors > Prokaryotic type > Helix-turn-helix > Other families
Chromosome and associated proteins > Prokaryotic type > Nucleoid associated proteins > Other nucleoid associated proteins
DNA repair and recombination proteins > Prokaryotic type > DSBR (double strand breaks repair) > NHEJ (non-homologous end-joining) > SHDIR (short-homology-dependent illegitimate recombination) > Facilitator

## Genes in model organisms
Escherichia coli K-12 MG1655: fis
Pseudomonas aeruginosa PAO1: fis

## Cross-references
COG: COG2901

## References
Dame RT. The role of nucleoid-associated proteins in the organization and compaction of bacterial chromatin. Mol Microbiol 56:858-70 (2005) doi:10.1111/j.1365-2958.2005.04598.x
Ross W et al. E.coli Fis protein activates ribosomal RNA transcription in vitro and in vivo. EMBO J 9:3733-42 (1990) PMID:2209559
